Reaction: D-Glucose 6-phosphate <-> Phosphate + 2-Deoxy-L-scyllo-inosose (SABIO-RK)
Pathways: Biosynthesis of secondary metabolites; Butirosin and neomycin biosynthesis
KEGG Reaction: R08617
MetaNetX Reaction: MNXR150352
Rhea Reaction: 33073
MetaCyc Reaction: RXN-13116

Bacillus circulans: 2-deoxy-scyllo-inosose synthase (EC 4.2.3.124), btrC (Q9S5E2). Source: Purification and characterization of 2-deoxy-scyllo-inosose synthase derived from Bacillus circulans. A crucial carbocyclization enzyme in the biosynthesis of 2-deoxystreptamine-containing aminoglycoside antibiotics (PMID 10344560).
  - D-Glucose 6-phosphate => 2-Deoxy-L-scyllo-inosose + Phosphate; cofactor NAD+, Co2+; rate law Michaelis-Menten; pH 7.7, 46 °C; kcat/Km(D-Glucose 6-phosphate) 82 M^-1 s^-1, kcat 0.073 s^-1, concentration(NAD+) 0.005 M, concentration(Co2+) 0.005 M, Km(D-Glucose 6-phosphate) 0.0009 M, concentration(D-Glucose 6-phosphate) 0.000125 to 0.002 M
  - D-Glucose 6-phosphate => 2-Deoxy-L-scyllo-inosose + Phosphate; cofactor NAD+, Co2+; rate law Michaelis-Menten; pH 7.7, 46 °C; concentration(Co2+) 0.005 M, kcat 0.073 s^-1, concentration(D-Glucose 6-phosphate) 0.005 M, concentration(NAD+) 6.25e-05 to 0.001 M, Km(NAD+) 0.00017 M
Bacillus circulans: 2-deoxy-scyllo-inosose synthase (EC 4.2.3.124), btrC (Q9S5E2). Source: Stereospecificity of hydride transfer in NAD+-catalyzed 2-deoxy-scyllo-inosose synthase, the key enzyme in the biosynthesis of 2-deoxystreptamine-containing aminocyclitol antibiotics (PMID 15788164).
  - D-Glucose 6-phosphate => Phosphate + 2-Deoxy-L-scyllo-inosose; inhibited by D-Glucose 6-phosphonate; cofactor NAD+; rate law Competitive inhibition; recombinant; pH 7.7, 46 °C; concentration(NAD+) 0.005 M, concentration(D-Glucose 6-phosphate) 0.005 M, concentration(unknown compound) 2e-06 M, concentration(D-Glucose 6-phosphonate) 0 to 0.05 M, Ki(D-Glucose 6-phosphonate) 0.0013 M
  - D-Glucose 6-phosphate => 2-Deoxy-L-scyllo-inosose + Phosphate; inhibited by D-Glucose 6-homophosphonate; cofactor NAD+; rate law Competitive inhibition; recombinant; pH 7.7, 46 °C; concentration(NAD+) 0.005 M, Ki(D-Glucose 6-homophosphonate) 0.0028 M, concentration(unknown compound) 2e-06 M, concentration(D-Glucose 6-homophosphonate) 0 to 0.05 M, concentration(D-Glucose 6-phosphate) 0.005 M
  - D-Glucose 6-phosphate => Phosphate + 2-Deoxy-L-scyllo-inosose; cofactor NAD+; recombinant; pH 7.7, 46 °C; concentration(unknown compound) 2e-06 M, concentration(NAD+) 0.005 M, concentration(D-Glucose 6-phosphate) 0 to 0.005 M, Km(D-Glucose 6-phosphate) 0.00021 M